Pathway figure: Extracellular matrix stiffness—The central cue for skin fibrosis
Paper: Extracellular matrix stiffness—The central cue for skin fibrosis. Kang Wang, et al. Front Mol Biosci. 2023;10:1132353. PMC10031116, F1

Caption: Relationship between the etiology, regulation mechanisms and targeted therapy of skin fibrosis. With environmental or genetic pathogenic factors, fibroblasts are activated and secrete large amounts of extracellular matrix. This process is further enhanced by the matrix stiffness upregulation. The TGF-β signaling pathway acts as the center of this positve feedback. Targeted therapies to break this vicious circle is a promising pathway in skin fibrosis treatment.
